Sarma2012 - Interaction topologies of MAPK cascade (M2_K1_PSEQ_short_duration_signal) (BioModels MODEL1204280014)

Publication: PMID 22748295

Sarma2012 - Interaction topologies of MAPK cascade (M2_K1_PSEQ_short_duration_signal)
The paper presents the various interaction topologies between the kinases and phosphatases of MAPK cascade. They are represented as M1, M2, M3 and M4. The kinases of the cascades are MKKK, MKK and MK, and Phos1, Phos2 and Phos3 are phosphatases of the system. All three kinases in a M1 type network have specific phosphatases Phos1, Phos2 and Phos3 for the dephosphorylation process. In a M2 type system, kinases MKKK and MKK are dephosphorylated by Phos1 and MK is dephosphorylated by Phos2. The architecture of system like M3 is such that MKKK gets dephosphorylated by Phos1, whereas Phos2 dephosphorylates both MKK and MK. Finally, the MAPK cascade exhibiting more complex design of interaction such as M4 is such that MKKK and MKK are dephosphorylated by Phos1 whereas MKK and MK are dephosphorylated by Phos2. In addition, as it is plausible that the kinases can sequester their respective phosphatases by binding to them, this is considered in the design of the systems (PSEQ-sequestrated system; USEQ-Unsequestrated system). The robustness of different interaction designs of the systems is checked, considering both MichaelisMenten type kinetics (K1) and elementary mass action kinetics (K2). In the living systems, the MAPK cascade transmit both short and long duration signals where short duration signals trigger proliferation and long duration signals trigger cell differentiation. These signal variants are considered to interpret the systems behaviour. It is also tested how the robustness and signal response behaviour of K2 models are affected when K2 assumes quasi steady state (QSS). The combinations of the above variants resulted in 40 models (MODEL1204280001-40). All these 40 models are available from BioModels Database .
Models that correspond to type M4 with mass-action kinetics K2, in four condition 1) USEQ [ MODEL1204280020 - M4_K2_USEQ], 2) PSEQ [ MODEL1204280024 - M4_K2_PSEQ], 3) QSS_USEQ [ MODEL1204280036 - M4_K2_QSS_USEQ] and 4) QSS_PSEQ [ MODEL1204280040 - M4_K2_QSS_PSEQ] are available from the curated branch. The remaining 36 models can be accessed from the non-curated branch.
This model [ MODEL1204280014 - M2_K1_PSEQ_short_duration_signal] correspond to type M2 with MichaelisMenton type kinetics K1, in short_duration_signal and PSEQ (sequestrated ) condition. This model can accessed from the non-curated branch of BioModels Database .
This model is described in the article:
Different designs of kinase-phosphatase interactions and phosphatase sequestration shapes the robustness and signal flow in the MAPK cascade.
Sarma U, Ghosh I.
BMC Syst Biol. 2012 Jul 2;6(1):82.
Abstract:
ABSTRACT:
BACKGROUND: The three layer mitogen activated protein kinase (MAPK) signaling cascade exhibits different designs of interactions between its kinases and phosphatases. While the sequential interactions between the three kinases of the cascade are tightly preserved, the phosphatases of the cascade, such as MKP3 and PP2A, exhibit relatively diverse interactions with their substrate kinases. Additionally, the kinases of the MAPK cascade can also sequester their phosphatases. Thus, each topologically distinct interaction design of kinases and phosphatases could exhibit unique signal processing characteristics, and the presence of phosphatase sequestration may lead to further fine tuning of the propagated signal. RESULTS:
We have built four models of the MAPK cascade, each model with identical kinase-kinase interactions but unique kinases-phosphatases interactions. Our simulations unravelled that MAPK cascade's robustness to external perturbations is a function of nature of interaction between its kinases and phosphatases. The cascade's output robustness was enhanced when phosphatases were sequestrated by their target kinases. We uncovered a novel implicit/hidden negative feedback loop from the phosphatase MKP3 to its upstream kinase Raf-1, in a cascade resembling the B cell MAPK cascade. Notably, strength of the feedback loop was reciprocal to the strength of phosphatases' sequestration and stronger sequestration abolished the feedback loop completely. An experimental method to verify the presence of the feedback loop is also proposed. We further showed, when the models were activated by transient signal, memory (total time taken by the cascade output to reach its unstimulated level after removal of signal) of a cascade was determined by the specific designs of interaction among its kinases and phosphatases. CONCLUSIONS:
Differences in interaction designs among the kinases and phosphatases can differentially shape the robustness and signal response behaviour of the MAPK cascade and phosphatase sequestration dramatically enhances the robustness to perturbations in each of the cascade. An implicit negative feedback loop was uncovered from our analysis and we found that strength of the negative feedback loop is reciprocally related to the strength of phosphatase sequestration. Duration of output phosphorylation in response to a transient signal was also found to be determined by the individual cascade's kinase-phosphatase interaction design.

Compartments: compartment (size 1)

Species
- MKKK: symbol species_1; initial 300
- MKKK_P: symbol species_2; initial 0
- MKK: symbol species_3; initial 1200
- MKK_P: symbol species_4; initial 0
- MKK_PP: symbol species_5; initial 0
- MK: symbol species_6; initial 1200
- MK_P: symbol species_7; initial 0
- MK_PP: symbol species_8; initial 0
- P1: symbol species_9; initial 100
- P3: symbol species_11; initial 200
- Sig: symbol species_10; initial 10

Reactions
1. 1: MKKK => MKKK_P
   modifiers: Sig (raises the rate), MKKK
   rate = compartment_1 * function_1(species_1, parameter_1, species_10, k1)
   with k1 = 0.2
2. 2: MKKK_P => MKKK
   modifiers: P1 (raises the rate), MKK, MKK_P (lowers the rate), MK_PP (lowers the rate), MKKK, MKKK_P
   rate = compartment_1 * function_2(species_2, parameter_2, k2, species_9, species_3, species_4, species_8, species_1, parameter_11, parameter_5, parameter_6)
   with k2 = 0.01
3. 3: MKK => MKK_P
   modifiers: MKKK_P (raises the rate), MKK_P, MKK
   rate = compartment_1 * function_3(k3, species_2, species_3, parameter_3, species_4, parameter_4)
   with k3 = 0.1
4. 4: MKK_P => MKK_PP
   modifiers: MKKK_P (raises the rate), MKK (lowers the rate), MKK_P
   rate = compartment_1 * function_4(k4, species_2, species_4, parameter_4, species_3, parameter_3)
   with k4 = 0.1
5. 5: MKK_PP => MKK_P
   modifiers: MKK_P, MKK, MKKK_P (lowers the rate), P1 (raises the rate), MKKK, MKK_PP
   rate = compartment_1 * function_5(k5, species_5, parameter_5, species_4, species_3, species_2, species_9, parameter_2, species_1, parameter_11, parameter_6)
   with k5 = 0.1
6. 6: MKK_P => MKK
   modifiers: MKK_PP (lowers the rate), MKK, MKKK_P (lowers the rate), P1 (raises the rate), MKKK, MKK_P
   rate = compartment_1 * function_6(k6, species_4, parameter_6, species_5, species_3, species_2, species_9, parameter_2, species_1, parameter_11, parameter_5)
   with k6 = 0.1
7. 7: MK => MK_P
   modifiers: MKK_PP (raises the rate), MK_P, MK
   rate = compartment_1 * function_7(k7, species_5, species_6, parameter_7, species_7, parameter_8)
   with k7 = 0.1
8. 8: MK_P => MK_PP
   modifiers: MKK_PP (raises the rate), MK (lowers the rate), MK_P
   rate = compartment_1 * function_8(k7, species_5, species_7, parameter_8, species_6, parameter_7)
   with k7 = 0.1
9. 9: MK_PP => MK_P
   modifiers: MK_P, MK, P3 (raises the rate), MK_PP
   rate = compartment_1 * function_9(k9, species_8, parameter_9, species_7, species_6, species_11, parameter_10, parameter_12)
   with k9 = 0.1
10. 10: MK_P => MK
   modifiers: MK_PP (lowers the rate), MK, P3 (raises the rate), MK_P
   rate = compartment_1 * function_10(k10, species_7, parameter_10, species_8, species_6, species_11, parameter_9, parameter_12)
   with k10 = 0.1

Functions
- function_10(k10, MK_P, K10, MK_PP, MK, P3, K9, Kse2) = k10 * P3 * MK_P / K10 / (1 + MK_PP / K9 + MK_P / K10 + MK / Kse2)
- function_1(MKKK, K1, Sig, k1) = Sig * k1 * MKKK / (K1 + MKKK)
- function_2(MKKK_P, K2, k2, P1, MKK, MKK_P, MKK_PP, MKKK, Kse1, K5, K6) = k2 * P1 * MKKK_P / K2 / (1 + MKKK_P / K2 + MKKK / Kse1 + MKK / Kse1 + MKK_P / K6 + MKK_PP / K5)
- function_3(k3, MKKK_P, MKK, K3, MKK_P, K4) = k3 * MKKK_P * MKK / K3 / (1 + MKK / K3 + MKK_P / K4)
- function_4(k4, MKKK_P, MKK_P, K4, MKK, K3) = k4 * MKKK_P * MKK_P / K4 / (1 + MKK / K3 + MKK_P / K4)
- function_5(k5, MKK_PP, K5, MKK_P, MKK, MKKK_P, P1, K2, MKKK, Kse1, K6) = k5 * P1 * MKK_PP / K5 / (1 + MKKK_P / K2 + MKKK / Kse1 + MKK_PP / K5 + MKK_P / K6 + MKK / Kse1)
- function_6(k6, MKK_P, K6, MKK_PP, MKK, MKKK_P, P1, K2, MKKK, Kse1, K5) = k6 * P1 * MKK_P / K6 / (1 + MKKK_P / K2 + MKKK / Kse1 + MKK_PP / K5 + MKK_P / K6 + MKK / Kse1)
- function_7(k7, MKK_PP, MK, K7, MK_P, K8) = k7 * MKK_PP * MK / K7 / (1 + MK / K7 + MK_P / K8)
- function_8(k7, MKK_PP, MK_P, K8, MK, K7) = k7 * MKK_PP * MK_P / K8 / (1 + MK / K7 + MK_P / K8)
- function_9(k9, MK_PP, K9, MK_P, MK, P3, K10, Kse2) = k9 * P3 * MK_PP / K9 / (1 + MK_PP / K9 + MK_P / K10 + MK / Kse2)

Parameters
parameter_1 (K1) = 30; parameter_2 (K2) = 30; parameter_3 (K3) = 30; parameter_4 (K4) = 30; parameter_5 (K5) = 30; parameter_6 (K6) = 30; parameter_7 (K7) = 30; parameter_8 (K8) = 30; parameter_9 (K9) = 30; parameter_10 (K10) = 30; parameter_11 (Kse1) = 3e+51; parameter_12 (Kse2) = 3e+51

Events
- event_1: when time > 600, set species_10 = 0